MNXR156205: CDP-ethanolamine: diacylglycerol ethanolamine phosphotransferase (22:6(4Z,7Z,10Z,13Z,16Z,19Z)/18:1(9Z))

Reaction: 1,2-Diacyl-sn-glycerol(22:6(4Z,7Z,10Z,13Z,16Z,19Z)/18:1(9Z)) (MNXM1091580) + CDP-ethanolamine (MNXM1103456) = Phosphatidylethanolamine(22:6(4Z,7Z,10Z,13Z,16Z,19Z)/18:1(9Z)) (MNXM1093915) + CMP (MNXM1103302)
Not balanced or not checked.
Compounds:
- 1,2-Diacyl-sn-glycerol(22:6(4Z,7Z,10Z,13Z,16Z,19Z)/18:1(9Z)) (MNXM1091580; biggM:12dgr226n31819Z)
- CDP-ethanolamine (MNXM1103456; chebi:57876), C11H19N4O11P2, charge -1, SMILES NC1=NC(=O)N([C@@H]2O[C@H](COP(=O)([O-])OP(=O)([O-])OCC[NH3+])[C@@H](O)[C@H]2O)C=C1
- Phosphatidylethanolamine(22:6(4Z,7Z,10Z,13Z,16Z,19Z)/18:1(9Z)) (MNXM1093915; biggM:pe226n31819Z)
- CMP (MNXM1103302; chebi:60377), C9H12N3O8P, charge -2, SMILES NC1=NC(=O)N([C@@H]2O[C@H](COP(=O)([O-])[O-])[C@@H](O)[C@H]2O)C=C1

The same reaction in each source database:
- BiGG ETHAPT_DHA_OLE_c (CDP-ethanolamine: diacylglycerol ethanolamine phosphotransferase (22:6(4Z,7Z,10Z,13Z,16Z,19Z)/18:1(9Z))): CMP C9H12N3O8P + H+ + Phosphatidylethanolamine(22:6(4Z,7Z,10Z,13Z,16Z,19Z)/18:1(9Z)) = CDPethanolamine C11H19N4O11P2 + 1,2-Diacyl-sn-glycerol(22:6(4Z,7Z,10Z,13Z,16Z,19Z)/18:1(9Z))
